yyaB
Bacillus subtilis 168, DBTBS 4.1

Genes
Genes Synonyms Direction Genome position Function COG ID
yyaB
+ 4207406..4207846

 

Operon evidence: Northern blotting; upstream and downstream genes are on the opposite strand
Reference: BSORF

Promoters

No Data

Terminator

Terminator sequence Absolute position Position from stop codon Free energy [kcal/mol] Downstream of
AAAAAGCTCTCCTGCTTTTCAGGAGAGCTTCTATTTTGGTATG
     >>>>>>>>>     <<<<<<<<<
4207872..4207894
26..48
-17.1
yyaB
